Pathway figure: Functional characterization of ent-copalyl diphosphate synthase, kaurene synthase and kaurene oxidase in the Salvia miltiorrhiza gibberellin biosynthetic pathway
Paper: Functional characterization of ent-copalyl diphosphate synthase, kaurene synthase and kaurene oxidase in the Salvia miltiorrhiza gibberellin biosynthetic pathway. Ping Su, et al. Sci Rep. 2016;6:23057. PMC4789781, F1

Caption: (A) Gibberellin biosynthetic pathway. (A1) Proposed mechanism for SmKO conversion of ent-kaurene into ent-kaurenoic acid. (B) Tanshinone biosynthetic pathway. (C,D) Unknown diterpenoid biosynthetic pathways.
